# P1 antigen biosynthesis
KEGG network element N01676, Homo sapiens
Type: Reference

[Definition]
nLc4Cer -- A4GALT*P1/NOR -> P1

[Steps]
(1) nLc4Cer (Paragloboside) is converted or moved to P1 (IV4Gala-nLc4-Cer) by A4GALT*P1/NOR (A4GALT*).

[Variants]
  53947v1 (A4GALT*P1)  A4GALT P1+, Pk+ allele
  53947v2 (A4GALT*NOR)  A4GALT P1+, Pk+, NOR+ allele

[Metabolites]
  Paragloboside (nLc4Cer) (G00050)
  IV4Gala-nLc4-Cer (G00428)

[Genes]
  A4GALT; alpha 1,4-galactosyltransferase (P blood group) (GeneID 53947)

[Network maps]
  Blood group carbohydrate antigen biosynthesis (nt06035)

[Pathways]
  Glycosphingolipid biosynthesis - lacto and neolacto series (hsa00601)

[References]
  Kaczmarek R et al. Human Gb3/CD77 synthase reveals specificity toward two or four different acceptors depending on amino acid at position 211, creating P(k), P1 and NOR  blood group antigens. Biochem Biophys Res Commun 470:168-174 (2016) doi:10.1016/j.bbrc.2016.01.017
  Thuresson B et al. Identification of a novel A4GALT exon reveals the genetic basis of the P1/P2 histo-blood groups. Blood 117:678-87 (2011) doi:10.1182/blood-2010-08-301333
